anthocyanidin modification (Arabidopsis)

Organism: Arabidopsis thaliana
Source: AraCyc PMN 17

Reactions in order:
1. cyanidin + UDP-α-D-glucose => cyanidin-3-O-β-D-glucoside + UDP + H+ (EC 2.4.1.115; RXN1F-775)
   enzyme: anthocyanidin 3-O-glucosyltransferase, encoded by UGT78D2 (AT5G17050); evidence: PMID 15807784, 17277900. Note: The At5g17050 gene has been found to encode a flavonoid 3-O-glucosyltransferase in Arabidopsis thaliana introducing a glucose group to the 3-position of the flavonoid C-ring. The gene was induced in response to plants overexpressing the PAP1 gene encoding an MYB transcription factor. Homozygote mutants bearing T-DNA insertions of the gene did not produce the protein and were found to contain significantly less anthocyanins than the wild type. The molecular function was confirmed by expressing recombinant proteins in E. coli. The enzyme accepted both anthocyanidins (cyanidin, pelargonidin and delphinidin) and flavonols (kaempferol, quercetin and myricetin) and converted them to the corresponding 3-O-glucosides. The enzyme also accepted flavonoids which have not been found in Arabidopsis (delphinidin, myricetin) [PMID 15807784]. The molecular function of At5g17050 as flavonoid/anthocyanin 3-O-glucosyltransferase was confirmed using the anthocyaninless1 (anl1) mutant of Arabidopsis which showed a dramatic loss of glucosylated anthocyanin. The gene At5g17050 was expressed in all tissues investigated such as rosette leaves, stems, flower buds and roots [PMID 17277900].
2. cyanidin-3-O-β-D-glucoside + UDP-α-D-xylose => cyanidin 3-O-β-D-sambubioside + UDP + H+ (EC 2.4.2.51; RXN-15326)
   enzyme: anthocyanidin 3-O-glucoside 2'''-O-xylosyltransferase, encoded by AT3G29630, AT5G54010, AT1G64920, AT5G53990, AT1G50580, AT5G54060, AT4G09500, AT4G27560, AT2G22930, AT1G64910, AT4G27570
3. cyanidin 3-O-β-D-sambubioside + (E)-4-coumaroyl-CoA + H+ => cyanidin 3-O-[6-O-(4-coumaroyl)]-β-D-sambubioside + coenzyme A (EC 2.3.1; RXN-15329)
   enzyme: enzyme, encoded by AT1G03940, AT1G03495
4. (E)-4-coumaroyl-CoA + cyanidin-3-O-β-D-glucoside => cyanidin 3-(p-coumaroyl)-glucoside + coenzyme A (EC 2.3.1.215; RXN-8204)
   enzyme: anthocyanidin 3-O-glucoside 6''-O-acyltransferase, encoded by AT1G03940, AT1G03495
   follows step 1
5. cyanidin 3-O-[6-O-(4-coumaroyl)]-β-D-glucoside + UDP-α-D-xylose => cyanidin 3-O-[6-O-(4-coumaroyl)]-β-D-sambubioside + UDP (EC 2.4.2; RXN-15328)
   enzyme: enzyme, encoded by AT3G29630, AT5G54010, AT1G64920, AT5G53990, AT1G50580, AT5G54060, AT4G09500, AT4G27560, AT2G22930, AT1G64910, AT4G27570
6. cyanidin 3-O-[6-O-(4-coumaroyl)]-β-D-sambubioside + UDP-α-D-glucose => arabidopsis anthocyanin A3 + UDP (EC 2.4.1; RXN-15330)
   enzyme: anthocyanin 5-O-glucosyltransferase, encoded by AT4G14090; evidence: PMID 15807784
   follows step 3
7. arabidopsis anthocyanin A3 + malonyl-CoA => arabidopsis anthocyanin A5 + coenzyme A (EC 2.3.1; RXN-15331)
   enzyme: enzyme, encoded by AT3G29590
8. arabidopsis anthocyanin A5 + 1-O-sinapoyl-β-D-glucose => arabidopsis anthocyanin A9 + D-glucopyranose (EC 2.3.1; RXN-15332)
   enzyme: cyanidin 3-O-[2"-O-(2"'-O-(sinapoyl) xylosyl) 6"-O-(p-coumaroyl) glucoside] 5-O-[6""-O-(malonyl) glucoside] sinapoyltransferase, encoded by AT2G23000; evidence: PMID 15908604, 10948250, 17600138, 11830144, 15807784. Note: Five serine carboxypeptidase-like (SCPL) genes are arranged in tandem on chromosome 2 of Arabidopsis thaliana. The genes are highly similar, with any two of them being between 71% and 78% identical [PMID 15908604]. One of these genes (SNG1) was known to encode a sinapoylglucose:malate O-sinapoyltransferase [PMID 10948250]. A study of the other genes, utilizing several fast neutron-generated mutant plants, revealed that three of these genes (AT2G23000, AT2G23010 and AT2G22980) also encode sinapoyl-glucose-dependent acyltransferases [PMID 17600138]. A mutant named sng1-5 was shown to be affected in SNG1 and the gene immediately downstream (AT2G23000). When grown under conditions that induce anthocyanin accumulation, the mutant failed to produce any of the sinapoylated anthocyanins that are usually produced, including cyanidin 3-O-[6-O-(4-O-β-D-glucosyl-p-coumaroyl)-2-O-(2-O-sinapoyl-β-D-xylosyl)-β-D-glucosyl]-5-O-(6-O-malonyl-β-D-glucoside), the major anthocyanin in Arabidopsis [PMID 11830144]. Another mutant, named sng1-1, which was only defficient in SNG1, did produce these compounds. Since the only difference between the two mutants was the absence of AT2G23000 in sng1-5, these data suggest that AT2G23000 encodes a sinapoyl-β-D-glucose:anthocyanin sinapoyltransferase, an enzyme that is required for the synthesis of the sinapoylated anthocyanins in Arabidopsis [PMID 17600138]. The AT2G23000 gene was already suspected to have a role in anthocyanin biosynthesis since it is expressed in senescing leaves [PMID 15908604], a tissue that is frequently observed to accumulate anthocyanin pigments, and since it was shown to be up-regulated in the pap1-D (production of anthocyanin pigment 1-Dominant) mutant, which accumulates anthocyanins to abnormally high levels [PMID 15807784]. In a later study the various sgn1 mutants were stressed with high sucrose to induce anthocyanin biosynthesis. The sgn1-5 mutant was the only one that showed no accumulation of sinapoylated anthocyanins, indicating that At2g23000 indeed encodes the sinapoyl glucose: anthocyanin acyltransferase (SAT) responsible for the formation of -O-(2 [PMID 17600138].
   enzyme: enzyme, encoded by AT3G12240, AT3G12230
9. arabidopsis anthocyanin A9 + 1-O-sinapoyl-β-D-glucose => arabidopsis anthocyanin A11 + sinapate + H+ (EC 2.4.1; RXN-15333)
   no enzyme is linked to this step in the database

Genes (28): UGT78D2, AT3G29630, AT5G54010, AT1G64920, AT5G53990, AT1G50580, UF3GT, AT4G09500, AT4G27560, AT2G22930, AT1G64910, AT4G27570, AT1G03940, AT1G03495, AT4G14090, AT5MAT, scpl10, SCPL15, scpl14, AT2G18560, AT4G36770, AT2G18570, UGT78D3, AT5G17040, BGLU9, BGLU7, BGLU10, BGLU8

Identifier: PWY-7450
Pathway class: Anthocyanin Biosynthesis
Linked pathways: cyanidin -> anthocyanin biosynthesis
References: PMID 20035037, 11830144, 15807784, 21899608, 17425720, 17292360, 17600138, 23298714

Summary:
Supporting evidence for this pathway in Arabidopsis thaliana col: Enzyme(s) that catalyzes one or more of the key reactions in this pathway were predicted in Arabidopsis thaliana col. Summary from MetaCyc: The phenylpropanoid biosynthesis (see phenylpropanoid biosynthesis, initial reactions, phenylpropanoid biosynthesis) generates a multitude of compounds involved in structural integrity, plant defense and interactions with the biotic and abiotic environment [PMID 20035037]. It is also the gateway to a number of phenylpropanoid derivatives, for instance flavonoids which fulfill important roles in the reproduction and survival of plants. The model plant Arabidopsis thaliana represents the most thoroughly researched plant in terms of elucidating the biosynthetic routes, enzymes, encoding genes and regulatory aspects of the diverse compound classes originating from the basic phenylpropanoids. Descendants of this compounds, e.g. simple anthocyanins are often further modified by sequential hydroxylation, methylation, glucosylation and acylation which often results in complex anthocyanin structures such as the main anthocyanin found in Arabidopsis, i.e. arabidopsis anthocyanin A11 [PMID 11830144]. Such modifications are discussed as metabolic events which may alter light-absorption properties, stabilize pigments, effect water solubility, lower enzymatic degradation and enhance their bioavailability in diet. The pathway depicted above describes the biosynthetic route of this compound also referred to as A11 according to the classification of [PMID 15807784]. Although the various steps leading to A11 have been enzymatically characterized and the reaction sequence is supported by experimental data certain modifications may still occur in a different order, for instance the xylosylation [PMID 21899608] or early acylation [PMID 17425720] of cyanidin-3-O-β-D-glucoside which is illustrated by the fork in the pathway which eventually merges into the formation of cyanidin 3-O-[6-O-(4-coumaroyl)]-β-D-sambubioside. Nevertheless, in general the biosynthetic route to A11 is thought to proceed in a defined order rather than in a network of reactions [PMID 17425720]. Oftentimes enzymes catalyzing modification steps in secondary metabolism are characterized by broad substrate specificity and may not be identifiable through sequence homology which requires variegated approaches including transcriptomics and metabolomics analyses [PMID 17425720, 15807784, 17292360, 15908604]. The xylosylation at C-2" and the coumaryolation at C-6" appear to be the first modifications of cyanidin-3-O-β-D-glucoside because cyanidin 3,5-di-O-β-D-glucoside is not a suitable acceptor for the corresponding cyanidin 2"-xylosyltransferase [PMID 21899608] and cyanidin 6"-coumaroyltransferase [PMID 17425720]. Following the 5-O-glucosylation of cyanidin 3-O-[6-O-(4-coumaroyl)]-β-D-sambubioside [PMID 15807784] malonysation of the 5-Oglucose moiety is next because the cyanidin 5-O-glucoside 6"-O-malonyltransferase (5MaT) does not accept more advanced modified cyanide where the coumaroyl group has been further glucosylated [PMID 17292360]. In vivo experiments with Arabidopsis mutants with a knocked out serine carboxypeptidase-like (SCPL) enzyme that catalyzes sinapoylation indicate that this is the second to last step in the A11 formation [PMID 17600138] which biosynthesis is finalized by an acylglucose dependent anthocyanin glucosyltransferase [PMID 23298714].
